Ligand: NTM
Organism: Homo sapiens
Protein name: Neurotrimin

Receptors in cell-cell communication lists:
- AMIGO2 (Amphoterin-induced protein 2): listed by Cellinker (via LIANA), NicheNet v2
- LRRC4C (Leucine-rich repeat-containing protein 4C): listed by Cellinker (via LIANA), NicheNet v2
- LRRN3 (Leucine-rich repeat neuronal protein 3): listed by Cellinker (via LIANA), NicheNet v2
- NEGR1 (Neuronal growth regulator 1): listed by Cellinker (via LIANA), NicheNet v2
- THSD7A (Thrombospondin type-1 domain-containing protein 7A): listed by Cellinker (via LIANA), NicheNet v2
- VSIG8 (V-set and immunoglobulin domain-containing protein 8): listed by Cellinker (via LIANA), NicheNet v2
- CD79B (B-cell antigen receptor complex-associated protein beta chain): listed by NicheNet v2
- NTM (Neurotrimin): listed by ConnectomeDB2025; PMID 30956130, 9801370
- OPCML (Opioid-binding protein/cell adhesion molecule): listed by NicheNet v2
- STAB1 (Stabilin-1): listed by NicheNet v2
- TNFRSF17 (Tumor necrosis factor receptor superfamily member 17): listed by NicheNet v2